Glycerolipid/phospholipid pathway (acyl chain 38:0) (GP_C38_0_mouse_v4_lipids_2)
============================================================

LIPID MAPS Pathway Editor map (mouse macrophage lipidomics).

Glycerol-3-P => 1-acyl-PA; enzyme: Gpam
Glycerol-3-P => 2-acyl-PA; enzyme: Pnpla3
1-acyl-PA => PA; enzyme: Agpat6
2-acyl-PA => PA
PA => CDP-DAG; enzyme: Cds1
CDP-DAG => PI(38:0); enzyme: Cdipt
CDP-DAG => PGP
PGP => PG
PG + CDP-DAG => Cardiolipin; enzyme: Cls
PA => DAG; enzyme: Ppap2a
DAG => PA; enzyme: Dgkz
DAG + CDP-Choline => PC(38:0); enzyme: Chpt1
Choline-P => CDP-Choline; enzyme: Pcyt1a
Choline => Choline-P; enzyme: Chkb
PC(38:0) => Choline + PA; enzyme: Pld1
PE-(Me)2 => PC(38:0)
PE-Me => PE-(Me)2
PE(38:0) => PE-Me; enzyme: Pemt
CDP-Etn => PE(38:0)
Etn-P => CDP-Etn; enzyme: Pcyt2
PE(38:0) => 1-acyl-PE; enzyme: Pla2g1b
PC(38:0) => 1-acyl-PC; enzyme: Pla2g1b
PC(38:0) => PS(38:0); enzyme: Ptdss1
PE(38:0) => PS(38:0); enzyme: Ptdss2
PS(38:0) => PE(38:0); enzyme: Pisd
Etn => Etn-P; enzyme: Etnk1
PE(38:0) => PA; enzyme: Pld1